P2rx6 (MGI:MGI:1337113)
GO-CAM causal activity model. Organism: Mus musculus.

Annotated activities:
- P2rx6 has extracellularly ATP-gated monoatomic cation channel activity [author statement supported by traceable reference: PMID 9852680]
Other statements:
- P2rx6 (located in plasma membrane) [sequence similarity: PMID 9852680]